# gentamicin
Type: natural product, approved drug

Targets:
1. TRPA1 [Trpa1] (gating inhibitor, antagonist; pIC50 5.2; mouse; PMID 15843607)
2. TRPV5 [TRPV5] (inhibitor, inhibition; pIC50 6.0; human; PMID 35022312)